Relations of Homo sapiens AXIN2 in Comparative Toxicogenomics Database, through Pathway Commons
This database curates links between chemicals and genes. Its gene-to-gene pairs are inferred by rule, often only because both genes are linked to the same chemical, so the cited papers may not show a direct effect.

AXIN2 has its expression controlled by EGF [PMID 24758408]; NOG [PMID 27188386].
AXIN2 has its state changed by TGFB1.
AXIN2 is affected by 17beta-estradiol [PMID 15304487, 20660070, 22574217, 24758408]; 2,3,7,8-tetrachlorodibenzodioxine [PMID 31536130]; Aeroplysinin 1 [PMID 27120392]; Arsenic Trioxide [PMID 29633893]; CGP 52608 [PMID 28238834]; CH-223191 [PMID 29704546]; LY294002 [PMID 31758290]; N(alpha)-methyl-L-tryptophan [PMID 31054353]; N,N-dimethylaniline [PMID 21291235]; PX-866 [PMID 27017931]; Resveratrol [PMID 21188121, 21291235, 22935447]; XAV939 [PMID 24534281]; arsenite(3-) [PMID 23974009]; benzo[a]pyrene [PMID 26238291, 27901495, 34283317, 34597721]; bilirubin IXalpha [PMID 20196124]; bisphenol A [PMID 25181051, 27685785, 30816183, 31601247, 32528016, 33221593 and 1 more]; caffeine [PMID 35688186]; carbamazepine [PMID 22634333, 25979313]; casticin [PMID 27862857]; copper(II) oxide [PMID 32285662]; copper(II) sulfate [PMID 19549813]; diethylstilbestrol [PMID 32088792]; dioxygen [PMID 34648812]; dorsomorphin [PMID 27188386]; gemcitabine [PMID 20103597].
AXIN2 is affected by lithium chloride [PMID 20694829, 22493441, 23326414, 24534281, 27693619]; methylisothiazolinone [PMID 31629900]; mifepristone [PMID 17584828]; nickel atom [PMID 24768652]; niclosamide [PMID 22576131, 24534281, 24552774, 24736023]; okadaic acid [PMID 31115591]; panobinostat [PMID 26272509, 27188386]; paraoxon [PMID 24413757]; progesterone [PMID 20660070]; pyrvinium [PMID 21170416]; quercetin [PMID 21632981, 30152185]; raloxifene hydrochloride [PMID 27017931]; silicon dioxide [PMID 23806026, 25895662, 27095093]; silver molecular entity [PMID 29703973]; sodium arsenite [PMID 31170414, 34032870]; temozolomide [PMID 31758290]; trichostatin A [PMID 24935251, 26272509, 27188386]; valproic acid [PMID 23179753, 25979313, 27188386]; vorinostat [PMID 26272509, 27188386].
AXIN2 is in a complex with NR4A1; RORA.